Data on one enzyme class from the literature (BRENDA)
Substrates and products in Cereibacter sphaeroides: ATP + acetate -> ADP + acetyl phosphate (100% activity) [Bachochin 2021]; ATP + butyrate -> ADP + butyryl phosphate (59.5% activity compared to acetate) [Bachochin 2021]; ATP + heptanoate -> ADP + heptanoyl phosphate (22% activity compared to acetate) [Bachochin 2021]; ATP + hexanoate -> ADP + hexanoyl phosphate (38% activity compared to acetate) [Bachochin 2021]; ATP + isobutyrate -> ADP + isobutyryl phosphate (26.7% activity compared to acetate) [Bachochin 2021]; ATP + octanoate -> ADP + octanoyl phosphate (8.4% activity compared to acetate) [Bachochin 2021]; ATP + propionate -> ADP + propionyl phosphate (93.3% activity compared to acetate) [Bachochin 2021]; ATP + valerate -> ADP + valeryl phosphate (43.3% activity compared to acetate) [Bachochin 2021]; the enzyme shows broad substrate specificity for primary fatty acids of varying lengths (C2-C8) [Bachochin 2021]
Metals and ions in Cereibacter sphaeroides: Mn2+ (10 mM used in assay conditions. The enzyme exhibits about 25% higher specific activity with manganese as a cofactor compared to magnesium) [Bachochin 2021]
KM in Cereibacter sphaeroides: 3.1 mM for ATP (with acetate as cosubstrate, at pH 5.7 and 37°C) [Bachochin 2021]; 14.2 mM for valerate (at pH 5.7 and 37°C) [Bachochin 2021]; 24.5 mM for Butyrate (at pH 5.7 and 37°C) [Bachochin 2021]; 25.8 mM for propionate (at pH 5.7 and 37°C) [Bachochin 2021]; 53.9 mM for acetate (at pH 5.7 and 37°C) [Bachochin 2021]; 109 mM for Isobutyrate (at pH 5.7 and 37°C) [Bachochin 2021]
kcat in Cereibacter sphaeroides: 65.4 s-1 for Isobutyrate (at pH 5.7 and 37°C) [Bachochin 2021]; 80.2 s-1 for valerate (at pH 5.7 and 37°C) [Bachochin 2021]; 118 s-1 for Butyrate (at pH 5.7 and 37°C) [Bachochin 2021]; 172 s-1 for propionate (at pH 5.7 and 37°C) [Bachochin 2021]; 177 s-1 for acetate (at pH 5.7 and 37°C) [Bachochin 2021]; 250 s-1 for ATP (with acetate as cosubstrate, at pH 5.7 and 37°C) [Bachochin 2021]
kcat/KM in Cereibacter sphaeroides: 0.6 mM-1 s-1 for Isobutyrate (at pH 5.7 and 37°C) [Bachochin 2021]; 3.3 mM-1 s-1 for acetate (at pH 5.7 and 37°C) [Bachochin 2021]; 4.8 mM-1 s-1 for Butyrate (at pH 5.7 and 37°C) [Bachochin 2021]; 5.6 mM-1 s-1 for valerate (at pH 5.7 and 37°C) [Bachochin 2021]; 6.7 mM-1 s-1 for propionate (at pH 5.7 and 37°C) [Bachochin 2021]; 80.5 mM-1 s-1 for ATP (with acetate as cosubstrate, at pH 5.7 and 37°C) [Bachochin 2021]
Subunits in Cereibacter sphaeroides: x * 47000, SDS-PAGE [Bachochin 2021]
pH optimum in Cereibacter sphaeroides: 5.7 [Bachochin 2021]
Temperature optimum in Cereibacter sphaeroides: 51 °C (activity declines sharply at temperatures above 51°C, with 44% and 12% of activity remaining at 60°C and 67°C, respectively) [Bachochin 2021]
Cloning in Cereibacter sphaeroides: expressed in Escherichia coli BL21(DE3) Rosetta-2 cells [Bachochin 2021]
Purification in Cereibacter sphaeroides: HisTrap column chromatography [Bachochin 2021]
Substrates and products in Spirochaetales: ATP + 2-methylbutyrate -> ADP + 2-methylbutyryl phosphate [Harwood 1982]; ATP + butyrate -> ADP + butyryl phosphate [Harwood 1982]; ATP + isobutyrate -> ADP + isobutyryl phosphate (100% activity) [Harwood 1982]; ATP + isovalerate -> ADP + isovaleryl phosphate [Harwood 1982]; ATP + propionate -> ADP + propionyl phosphate [Harwood 1982]; ATP + valerate -> ADP + valeryl phosphate [Harwood 1982]; CTP + isobutyrate -> CDP + isobutyryl phosphate (103% activity compared to ATP) [Harwood 1982]; GTP + isobutyrate -> GDP + isobutyryl phosphate (70% activity compared to ATP) [Harwood 1982]; ITP + isobutyrate -> IDP + isobutyryl phosphate (68% activity compared to ATP) [Harwood 1982]; no activity with acetate [Harwood 1982]; UTP + isobutyrate -> UDP + isobutyryl phosphate (78% activity compared to ATP) [Harwood 1982]
Metals and ions in Spirochaetales: Mg2+ (96% activity in the presence of 4 mM Mg2+ as compared to Mn2+) [Harwood 1982]; Mn2+ (100% activity in the presence of 4 mM Mn2+) [Harwood 1982]
Inhibitors (-) in Spirochaetales: Ca2+ (complete inhibition at 4 mM Ca2+) [Harwood 1982]; Co2+ (65% residual activity in the presence of 4 mM) [Harwood 1982]; Cu2+ (58% residual activity in the presence of 4 mM) [Harwood 1982]; K+ (complete inhibition at 4 mM K+) [Harwood 1982]; Na+ (complete inhibition at 4 mM Na+) [Harwood 1982]; Zn2+ (42% residual activity in the presence of 4 mM) [Harwood 1982]
KM in Spirochaetales: 1.8 mM for ATP (with isobutyrate as cosubstrate, at pH 7.5 and 30°C) [Harwood 1982]; 4.3 mM for Isobutyrate (at pH 7.5 and 30°C) [Harwood 1982]; 9.5 mM for Isovalerate (at pH 7.5 and 30°C) [Harwood 1982]; 10.8 mM for 2-methylbutyrate (at pH 7.5 and 30°C) [Harwood 1982]; 12.5 mM for valerate (at pH 7.5 and 30°C) [Harwood 1982]; 14.3 mM for propionate (at pH 7.5 and 30°C) [Harwood 1982]; 16.9 mM for Butyrate (at pH 7.5 and 30°C) [Harwood 1982]
Function in Spirochaetales: metabolism (the enzyme is specific for leucine, isoleucine, and valine fermentation) [Harwood 1982]
Subunits in Spirochaetales: x * 76000, SDS-PAGE [Harwood 1982]
pH optimum in Spirochaetales: 7.2 [Harwood 1982]
pH range in Spirochaetales: 6-8.5 (more than 80% activity between pH 6.0 and 8.5) [Harwood 1982]
Thermal stability in Spirochaetales: 45-60 °C (25% loss of activity after 30 min at 45°C, complete loss of activity after 30 min at 60°C) [Harwood 1982]
Storage in Spirochaetales: -50°C, crude cell extract, 2 months, no loss of activity [Harwood 1982]; 5°C, purified enzyme, 48 h, no loss of activity [Harwood 1982]
Purification in Spirochaetales: DEAE-cellulose column chromatography and Sephacryl S-300 gel filtration [Harwood 1982]
Natural substrates and products in Staphylococcus aureus: ATP + oleic acid -> ADP + oleyl phosphate [DeMars 2020]
Substrates and products in Staphylococcus aureus: ATP + oleate -> ADP + oleyl phosphate [Ericson 2017]; the enzyme does not phosphorylate SaeS or SaeR [Ericson 2017]; ATP + myristic acid -> ADP + myristyl phosphate [Parsons 2014]; ATP + oleic acid -> ADP + oleyl phosphate [Parsons 2014]
Function in Staphylococcus aureus: metabolism (the enzyme is important for maintaining the composition and properties of the phospholipid membrane in the presence of exogenous fatty acids, impacting overall cell physiology) [DeMars 2020]; metabolism (the enzyme activates SaeRS-dependent virulence factor production by lowering inhibitory fatty acid levels. Thus, the enzyme plays a role in cellular lipid homeostasis by activating fatty acid for incorporation into phospholipid, and it indirectly regulates SaeRS signaling by maintaining a low intracellular fatty acid pool) [Ericson 2017]
Subunits in Staphylococcus aureus: homodimer (FakA, analytical ultracentrifugation) [Parsons 2014]
Molecular weight in Staphylococcus aureus: 240000 Da (FakA, gel filtration) [Parsons 2014]
Cloning in Staphylococcus aureus: expressed in Escherichia coli BL21 cells [Ericson 2017]; expressed in Escherichia coli BL21(DE3) cells [Parsons 2014]
Purification in Staphylococcus aureus: Ni-NTA column chromatography [Ericson 2017]
Substrates and products in Cereibacter sphaeroides ATH 2.4.1: ATP + acetate -> ADP + acetyl phosphate (100% activity) [Bachochin 2021]; ATP + butyrate -> ADP + butyryl phosphate (59.5% activity compared to acetate) [Bachochin 2021]; ATP + isobutyrate -> ADP + isobutyryl phosphate (26.7% activity compared to acetate) [Bachochin 2021]; ATP + propionate -> ADP + propionyl phosphate (93.3% activity compared to acetate) [Bachochin 2021]; the enzyme shows broad substrate specificity for primary fatty acids of varying lengths (C2-C8) [Bachochin 2021]
Natural substrates and products in Staphylococcus aureus USA300: ATP + oleic acid -> ADP + oleyl phosphate [DeMars 2020]
Substrates and products in Staphylococcus aureus USA300: ATP + oleate -> ADP + oleyl phosphate [Ericson 2017]; the enzyme does not phosphorylate SaeS or SaeR [Ericson 2017]; ATP + myristic acid -> ADP + myristyl phosphate [Parsons 2014]; ATP + oleic acid -> ADP + oleyl phosphate [Parsons 2014]

Enzyme: EC 2.7.2.18: fatty acid kinase.
BRENDA pathways: butanoate fermentation; threonine metabolism
KEGG pathways: Butanoate metabolism; Propanoate metabolism
MetaCyc pathways: (S)-propane-1,2-diol degradation; L-threonine degradation I; pyruvate fermentation to butanoate
Protein in Cereibacter sphaeroides: ackA (Q3IYF1) [Bachochin 2021]
Names used in Cereibacter sphaeroides: acetate kinase [Bachochin 2021]; ACK [Bachochin 2021]; short chain fatty acid kinase [Bachochin 2021]
Protein in Spirochaetales: spirochete MA-2 [Harwood 1982]
Names used in Spirochaetales: branched-chain fatty acid kinase [Harwood 1982]
Protein in Staphylococcus aureus: studied in [DeMars 2020, Ericson 2017, Parsons 2014]
Names used in Staphylococcus aureus: fakA [DeMars 2020]; FA kinase [Ericson 2017, Parsons 2014]; fakA (kinase domain) [Ericson 2017]; FakAB [Ericson 2017]; FAK [Parsons 2014]; fakA (FakA provides the ATP binding domain and interacts with two distinct FakB protein to produce acyl phosphate) [Parsons 2014]; fakB (FakB is a fatty acid binding protein. FakB1 selectively binds saturated fatty acids whereas FakB2 prefers unsaturated fatty acids) [Parsons 2014]
Protein in Cereibacter sphaeroides ATH 2.4.1: ackA (Q3IYF1) [Bachochin 2021]
Protein in Staphylococcus aureus USA300: studied in [DeMars 2020, Ericson 2017, Parsons 2014]

References:
[Bachochin 2021] Bachochin, M.J.; Van Allen, M.; Barber, R.D. Characterization of a Rhodobacter sphaeroides primary fatty acid kinase (2021), Arch. Microbiol., 203, 861-864 .
[Harwood 1982] Harwood, C.S.; Canale-Parola, E. Properties of acetate kinase isozymes and a branched-chain fatty acid kinase from a spirochete (1982), J. Bacteriol., 152, 246-254 .
[DeMars 2020] DeMars, Z.; Singh, V.K.; Bose, J.L. Exogenous fatty acids remodel Staphylococcus aureus lipid composition through fatty acid kinase (2020), J. Bacteriol., 202, e00128-20 .
[Ericson 2017] Ericson, M.E.; Subramanian, C.; Frank, M.W.; Rock, C.O. Role of fatty acid kinase in cellular lipid homeostasis and SaeRS-dependent virulence factor expression in Staphylococcus aureus (2017), mBio, 8, e00988-17 .
[Parsons 2014] Parsons, J.B.; Broussard, T.C.; Bose, J.L.; Rosch, J.W.; Jackson, P.; Subramanian, C.; Rock, C.O. Identification of a two-component fatty acid kinase responsible for host fatty acid incorporation by Staphylococcus aureus (2014), Proc. Natl. Acad. Sci. USA, 111, 10532-10537 .